Synechococcus elongatus PCC 7942: enzymatic reactions outside pathways, EC 1.5

Source: SynelCyc

Reactions:
- L-aspartate + fumarate <=> H+ + 2-iminosuccinate + succinate (EC 1.5.99; RXN-9772)
   enzyme: L-aspartate oxidase, encoded by nadB (SYNPCC7942_1881); located in cytosol
